Gene cluster studied by experiment.
Organism: Gramella flava
Genome: CP016359.1, 364304-380160
Loci: GRFL_0296-GRFL_0304
Evidence: microarray, gas chromatography and mass spectrometry
PMID: 28261179

Genes in order:

GRFL_0295, 1-19 (-): Arylsulfatase
GRFL_0296, 1-2169 (-): CAZyme, GH127
GRFL_0297, 2188-4629 (-): CAZyme, GH43
GRFL_0298, 4638-5780 (-): Aldose 1-epimerase
GRFL_0299, 5809-6909 (-): CAZyme, GH43_26
GRFL_0300, 6918-8738 (-): CAZyme, GH2
GRFL_0301, 8781-9956 (-): CAZyme, GH5_13
GRFL_0302, 10103-10795 (-): hypothetical protein
GRFL_0303, 10815-12710 (-): putative outer membrane protein
GRFL_0304, 12717-15857 (-): transporter, TC 1.B.14.6.1

Together, these records describe xylan degradation locus of Gramella flava (PUL0328).